Koduru2022 - Lactococcus lactis subsp. cremoris NZ9000 (BioModels MODEL2210190009): Citrate cycle
Organism: Lactococcus cremoris subsp. cremoris NZ9000
7 reactions and 6 genes.

reaction | equation | compartment | EC | gene rule | PMID
malate dehydrogenase | L_Malate + Nicotinamide adenine dinucleotide <-> H + Nicotinamide adenine dinucleotide reduced + Oxaloacetate | cytoplasm | 1.1.1.37 | COBRAProtein342 [LLNZ_RS02430] | -
citrate synthase | Acetyl_CoA + H2O + Oxaloacetate -> Citrate + Coenzyme_A + H | cytoplasm | 2.3.3.1 | COBRAProtein148 [LLNZ_RS03325] | -
aconitase | Citrate <-> Isocitrate | cytoplasm | 4.2.1.3 | COBRAProtein28 [LLNZ_RS03330] | -
isocitrate dehydrogenase NADP | Isocitrate + Nicotinamide adenine dinucleotide phosphate <-> 2_Oxoglutarate + CO2 + Nicotinamide adenine dinucleotide phosphate reduced | cytoplasm | 1.1.1.42 | COBRAProtein325 [LLNZ_RS03335] | -
2-Oxoglutarate dehydrogenase complex | 2_Oxoglutarate + Coenzyme_A + Nicotinamide adenine dinucleotide <-> CO2 + Nicotinamide adenine dinucleotide reduced + Succinyl_CoA | cytoplasm | 1.8.1.4 | COBRAProtein407 [LLNZ_RS00390] | -
malate dehydrogenase | L_Malate + Nicotinamide adenine dinucleotide phosphate <-> H + Nicotinamide adenine dinucleotide phosphate reduced + Oxaloacetate | cytoplasm | 1.1.99.16 | COBRAProtein342 [LLNZ_RS02430] | -
succinate dehydrogenase | FAD + Succinate <-> FADH2 + Fumarate | cytoplasm | 1.3.99.1 | COBRAProtein528 [LLNZ_RS01995] | -

Genes: COBRAProtein28, COBRAProtein148, COBRAProtein325, COBRAProtein342, COBRAProtein528, COBRAProtein407